Chrna1 (MGI:MGI:87885)
GO-CAM causal activity model. Organism: Mus musculus.

Annotated activities:
- Chrna1 has acetylcholine-gated monoatomic cation-selective channel activity [sequence orthology: GO_REF:0000008]
- Chrna1 acts causally upstream of or within regulation of membrane potential [genetic interaction: PMID 2383398]
- Chrna1 acts causally upstream of or within neuromuscular synaptic transmission [sequence orthology: GO_REF:0000008]
- Chrna1 acts causally upstream of or within neuromuscular junction development [sequence orthology: GO_REF:0000008]
- Chrna1 has protein binding; input Rer1 [physical interaction: PMID 21187406]
Other statements:
- Chrna1 (contributes to acetylcholine binding) [genetic interaction: PMID 8910344]
- Chrna1 (contributes to acetylcholine-gated monoatomic cation-selective channel activity) [genetic interaction: PMID 2383398]
- Chrna1 (located in cell surface) [direct assay: PMID 21187406]
- Chrna1 (located in membrane) [direct assay: PMID 20053883]
- Chrna1 (located in neuromuscular junction (part of cell of skeletal muscle; part of hindlimb musculature)) [direct assay: PMID 16203963]
- Chrna1 (located in neuromuscular junction) [sequence orthology: GO_REF:0000008]
- Chrna1 (located in plasma membrane) [direct assay: PMID 12388596]
- Chrna1 (part of acetylcholine-gated channel complex) [physical interaction: PMID 8910344]